Map1lc3a: innate immunity interactions
Curated in InnateDB. Organism: Mus musculus.

Atg3 interacts with Map1lc3a (physical association). coimmunoprecipitation, fibroblast, embryonic fibroblast cell line, PMID 19838173; affinity chromatography technology, PMID 18083104
Atg4b interacts with Map1lc3a (physical association). pull down, T cell, T-cell lymphoma cell, PMID 14530254; affinity chromatography technology, PMID 18083104